Pathway figure: Gene expression profiling of tumor-initiating stem cells from mouse Krebs-2 carcinoma using a novel marker of poorly differentiated cells
Paper: Gene expression profiling of tumor-initiating stem cells from mouse Krebs-2 carcinoma using a novel marker of poorly differentiated cells. Ekaterina A. Potter, et al. Oncotarget. 2017 Feb 7;8(6):9425-9441. PMC5354742, F3
Text mining of the figure suggests these Homo sapiens genes: IGF1, PF4, GPHA2, PROK2, MMP2, NTS, NPPA, WNT5A, MST1, ADRB3, TRPV4, ABCA1, SLC2A4, FGFR1, CACNA1D, ITM2A, CD200, NT5E, PDE4D, CP, PON1, RIIAD1, TDO2, PDE7B, ALOX15, PDK4, NFATC2, TAL1, PER2, GATA6

Caption: Genes forming cAMP signaling core are shown in yellow; blue denotes upstream genes that regulate cAMP metabolism and activity of the signaling core; green – downstream genes that are affected by cAMP-signaling system; pink – genes which have an inhibitory effect on cAMP signaling pathway; genes that can form a positive feedback are shown in red.
